Automatic matches of the figure's words to Homo sapiens gene names (unchecked): ABCG2, CD44, MTOR, CTNNB1

Caption: Possible therapeutic strategies for cancer stem cell elimination. (1) Targeting surface protein biomarkers such as CD133 with the aim to develop CSC-specific therapies. (2) Inhibiting the role of efflux transporters to reduce resistance to cancer drugs. (3) Reprogramming CSCs to a normal state by altering their metabolism and inducing them to differentiate. (4) Inhibiting pathways essential for CSC proliferation such as the Wnt/β-catenin signaling pathway. (5) Affecting the vascular niche to impair microenvironmental mechanisms that regulate GSC maintenance and function. CSC indicates cancer stem cell; GSC, germinal stem cell.
Paper: Stem Cell Applications for Treatment of Cancer and Autoimmune Diseases: Its Promises, Obstacles, and Future Perspectives. Yousef M. Hawsawi, et al. Technol Cancer Res Treat. 2018;17:1533033818806910. PMC6198389, F3
Pathway figure: Possible therapeutic strategies for cancer stem cell elimination
